dodecanoate + reduced [NADPH--hemoprotein reductase] + O2 = 9-hydroxydodecanoate + oxidized [NADPH--hemoprotein reductase] + H2O + H(+)
Rhea reaction RHEA:66872

Left side:
- dodecanoate: CHEBI:18262; formula C12H23O2, charge -1; SMILES CCCCCCCCCCCC(=O)[O-]
- reduced [NADPH--hemoprotein reductase]: GENERIC:11964; reactive part FMNH2 (CHEBI:57618)
- O2 [dioxygen]: CHEBI:15379; formula O2, charge 0; SMILES O=O
Right side:
- 9-hydroxydodecanoate [9-hydroxylaurate]: CHEBI:167543; formula C12H23O3, charge -1; SMILES CCCC(O)CCCCCCCC(=O)[O-]
- oxidized [NADPH--hemoprotein reductase]: GENERIC:11965; reactive part FMN (CHEBI:58210)
- H2O [water]: CHEBI:15377; formula H2O, charge 0; SMILES O
- H(+) [hydron]: CHEBI:15378; formula H, charge 1; SMILES [H+]
Reaction SMILES (left to right): CCCCCCCCCCCC(=O)[O-].CC1=C(C)C=C2C(=C1)NC1=C(NC(=O)NC1=O)N2C[C@H](O)[C@H](O)[C@H](O)COP(=O)([O-])[O-].O=O>>CCCC(O)CCCCCCCC(=O)[O-].CC1=C(C)C=C2C(=C1)/N=C1/C(=O)[N-]C(=O)N=C1N2C[C@H](O)[C@H](O)[C@H](O)COP(=O)([O-])[O-].[H]O[H].[H+]
Status: approved, chemically balanced.

Enzymes curated in Swiss-Prot (3 proteins, 3 organisms):
- Homo sapiens (Human): CYP4Z1, Cytochrome P450 4Z1 (Q86W10; physiological direction left-to-right; experimental; PMID:19090726, PMID:29018033)
- Hypocrea virens (strain Gv29-8 / FGSC 10586) (Gliocladium virens) (Trichoderma virens): CYP505P1, Self-sufficient cytochrome P450 monooxygenase CYP505P1 (G9MLG2; physiological direction left-to-right; experimental; PMID:36607403)
- Penicillium camemberti (strain FM 013): CYP505E4, Self-sufficient cytochrome P450 monooxygenase CYP505E4 (A0A0G4P2K0; physiological direction left-to-right; experimental; PMID:36607403)

Literature: PMID:32147902, PMID:19090726, PMID:29018033, PMID:36607403
